Curated chemical-gene interactions, Comparative Toxicogenomics Database
Organism: Homo sapiens

Interactions in context:
- the compound inhibits the reaction [epibatidine binds to [CHRNA4 protein binds to CHRNB2 protein]] (PMID 14645658)
- the compound results in decreased activity of [CHRNA4 protein binds to CHRNB2 protein] (PMID 14645658)
- the compound results in increased activity of [CHRNA4 protein binds to CHRNB2 protein] (PMID 14645658)

Compound: subecholine (MeSH C009335)
